MNXR120805: reaction in the MetaNetX namespace

Reaction: dTDP-beta-L-rhamnose (MNXM1106112) + mycoside B (MNXM164922) = dTDP (MNXM152) + an [alpha-L-rhamnopyranosyl-(1->3)-2-O-methyl-alpha-L-rhamnopyranosyl] dimycocerosyl phenol-phthiocerol (MNXM164526) + H(+) (MNXM1)
Mass and charge balanced.
Compounds:
- dTDP-beta-L-rhamnose (MNXM1106112; chebi:57510), C16H24N2O15P2, charge -2, SMILES CC1=CN([C@H]2C[C@H](O)[C@@H](COP(=O)([O-])OP(=O)([O-])O[C@H]3O[C@@H](C)[C@H](O)[C@@H](O)[C@H]3O)O2)C(=O)NC1=O
- mycoside B (MNXM164922; metacycM:CPD-18679), C86H155O10*6, charge 0, SMILES [*]CCCCCCCCCCCCC[C@@H]([*])C[C@@H](C)C[C@@H](C)C[C@@H](C)C(=O)O[C@H](CCCCCCCCCCCCC[*]C1=CC=C(O[C@@H]2O[C@@H](C)[C@H](O)[C@@H](O)[C@H]2OC)C=C1)C[C@@H](CCCC[C@H](C)[C@@H](C[*])OC)OC(=O)[C@H](C)C[C@H](C)C[C@H](C)C[C@H]([*])CCCCCCCCCCCCC[*]
- dTDP (MNXM152; chebi:58369), C10H13N2O11P2, charge -3, SMILES CC1=CN([C@H]2C[C@H](O)[C@@H](COP(=O)([O-])OP(=O)([O-])[O-])O2)C(=O)NC1=O
- an [alpha-L-rhamnopyranosyl-(1->3)-2-O-methyl-alpha-L-rhamnopyranosyl] dimycocerosyl phenol-phthiocerol (MNXM164526; metacycM:CPD-18681), C92H165O14*6, charge 0, SMILES [*]CCCCCCCCCCCCC[C@@H]([*])C[C@@H](C)C[C@@H](C)C[C@@H](C)C(=O)O[C@H](CCCCCCCCCCCCC[*]C1=CC=C(O[C@@H]2O[C@@H](C)[C@H](O)[C@@H](O[C@@H]3O[C@@H](C)[C@H](O)[C@@H](O)[C@H]3O)[C@H]2OC)C=C1)C[C@@H](CCCC[C@H](C)[C@@H](C[*])OC)OC(=O)[C@H](C)C[C@H](C)C[C@H](C)C[C@H]([*])CCCCCCCCCCCCC[*]
- H(+) (MNXM1; mnx:PROTON), H, charge 1, SMILES [H+]
EC numbers: 2.4.1.M4

The same reaction in each source database:
- MetaCyc RXN-17278: mycoside B + dTDP-beta-L-rhamnose => an [alpha-L-rhamnopyranosyl-(1->3)-2-O-methyl-alpha-L-rhamnopyranosyl] dimycocerosyl phenol-phthiocerol + dTDP + H+
